# probable transcriptional regulator (PA5218)

Organism: Pseudomonas aeruginosa PAO1
Location: Cytoplasmic
General function: regulation of transcription, DNA-templated
Specific function: sequence-specific DNA binding transcription factor activity